MNXR167462: reaction in the MetaNetX namespace

Reaction: hexadecanoate + 1,3-di-(9Z-octadecenoyl)-glycerol + H(+) = 1,3-di-(9Z)-octadecenoyl-2-hexadecanoylglycerol + H2O
Mass and charge balanced.
Compounds:
- hexadecanoate (MNXM108; chebi:7896), C16H31O2, charge -1, SMILES CCCCCCCCCCCCCCCC(=O)[O-]
- 1,3-di-(9Z-octadecenoyl)-glycerol (MNXM124515; chebi:75735), C39H72O5, charge 0, SMILES CCCCCCCC/C=C\CCCCCCCC(=O)OCC(O)COC(=O)CCCCCCC/C=C\CCCCCCCC
- H(+) (MNXM1; mnx:PROTON), H, charge 1, SMILES [H+]
- 1,3-di-(9Z)-octadecenoyl-2-hexadecanoylglycerol (MNXM136454; chebi:75846), C55H102O6, charge 0, SMILES CCCCCCCC/C=C\CCCCCCCC(=O)OCC(COC(=O)CCCCCCC/C=C\CCCCCCCC)OC(=O)CCCCCCCCCCCCCCC
- H2O (WATER; mnx:WATER), H2O, charge 0, SMILES [H]O[H]

The same reaction in each source database:
- Rhea 38419: 1,3-di-(9Z)-octadecenoyl-2-hexadecanoylglycerol + H2O = 1,3-di-(9Z-octadecenoyl)-glycerol + hexadecanoate + H(+)
